Organism: Claviceps fusiformis PRL 1980
Core enzymes: PT (DMATS)

Genes, in cluster order
- easA (ABV57819.1): probable inactive dehydrogenase EasA
- cloA (ABV57820.1): cytochrome P450 monooxygenase CloA
- easC (ABV57821.1): catalase EasC
- easD (ABV57822.1): short-chain dehydrogenase/reductase EasD
- easE (ABV57823.1): FAD-linked oxidoreductase EasE
- easF (ABV57824.1): methyltransferase EasF
- easG (ABV57825.1): short-chain dehydrogenase/reductase EasG
- dmaW (ABV57826.1): DMATS-type prenyltransferase DmaW

References: PMID 17720822, doi:10.1128/AEM.01040-07

The cluster makes elymoclavine (FunBGCs FBGC00063).